MNXR116960: pectate disaccharide-lyase

Reaction: 2 H(+) (MNXM1) + an unsaturated pectate trisaccharide (MNXM22175) = 4-(4-Deoxy-alpha-D-gluc-4-enuronosyl)-D-galacturonate (MNXM2081) + 4-deoxy-L-threo-hex-4-enopyranuronate (MNXM729034)
Mass and charge balanced.
Compounds:
- H(+) (MNXM1; mnx:PROTON), H, charge 1, SMILES [H+]
- an unsaturated pectate trisaccharide (MNXM22175; metacycM:CPD-17706), C18H21O18, charge -3, SMILES O=C([O-])C1=C[C@H](O)[C@@H](O)[C@@H](O[C@@H]2[C@H](O)[C@@H](O)[C@@H](O[C@@H]3[C@H](O)[C@@H](O)[C@@H](O)O[C@@H]3C(=O)[O-])O[C@@H]2C(=O)[O-])O1
- 4-(4-Deoxy-alpha-D-gluc-4-enuronosyl)-D-galacturonate (MNXM2081; keggC:C06118), C12H16O12, charge 0, SMILES O=C(O)C1=C[C@H](O)[C@@H](O)[C@@H](O[C@@H]2[C@H](O)[C@@H](O)[C@H](O)O[C@@H]2C(=O)O)O1
- 4-deoxy-L-threo-hex-4-enopyranuronate (MNXM729034; chebi:195277), C6H7O6, charge -1, SMILES O=C([O-])C1=C[C@H](O)[C@@H](O)C(O)O1
EC numbers: 4.2.2.9 (pectate disaccharide-lyase)

The same reaction in each source database:
- MetaCyc RXN-11461: an unsaturated pectate trisaccharide => 4-deoxy-L-threo-hex-4-enopyranuronate + 4-(4-deoxy-alpha-D-galact-4-enuronosyl)-D-galacturonate
- ModelSEED rxn41908: an unsaturated pectate trisaccharide = 5-Dehydro-4-deoxy-D-glucuronate + 4-(4-Deoxy-alpha-D-gluc-4-enuronosyl)-D-galacturonate
